Possible Homo sapiens genes, matched automatically to the figure's text: ALDH2, ADH1C, ADHFE1, ADH1B, ADH7, ADH4, ADH5, ADH1A, ADH6

Caption: It should be noted that ADH is also polymorphic, and genetic variants in ADH1B interact with the ALDH2 variant to modify risk [].
Paper: The Alcohol Flushing Response: An Unrecognized Risk Factor for Esophageal Cancer from Alcohol Consumption. Philip J Brooks, et al. PLoS Med. 2009 Mar;6(3):e1000050. PMC2659709, F2
Pathway figure: The Alcohol Flushing Response: An Unrecognized Risk Factor for Esophageal Cancer from Alcohol Consumption
